Organism: Arabidopsis thaliana
Source: AraCyc PMN 17

Reactions in order:
1. 4-aminobutanoate + 2-oxoglutarate <=> succinate semialdehyde + L-glutamate (EC 2.6.1.19)
   enzyme: Gamma-aminobutyrate transaminase POP2, mitochondrial, encoded by POP2 (AT3G22200.2)
2. succinate semialdehyde + H2O + NAD+ => succinate + NADH + 2 H+ (EC 1.2.1.24)
   enzyme: succinic semialdehyde dehydrogenase, encoded by AT1G79440.1; inhibited by AMP (competitive), ATP (noncompetitive), ADP, NADH (competitive)

Genes (2): POP2, ALDH5F1

This is the pathway 4-aminobutanoate degradation I

Identifier: PWY-6535
Pathway class: 4-Aminobutanoate Degradation
References: PMID 15003233, 13044808, 18713763

Summary:
Supporting evidence for this pathway in Arabidopsis thaliana col: This pathway is on the list of Accept-If-Predicted Pathways (AIPP) generated for the COMET project, which includes pathways that are present widely throughout the plant kingdom. The AIPP list contains pathways that are automatically accepted if they are predicted for any plant species database. However, AIPP pathways are not automatically imported into databases if they are not predicted by the Pathologic program. Summary from MetaCyc: General Background 4-aminobutanoate (GABA) is the major inhibitory neurotransmitter in the mammalian brain. Recent findings suggest that GABA has a role as a signal molecule in plants as well [PMID 15003233]. In animals and plants GABA is produced by the cytosolic enzyme glutamate decarboxylase. The most common path for GABA degradation involves transamination to succinate semialdehyde, followed by oxidation to succinate. Diiferent variants of both enzymes are known. The amino-group acceptor for the transamination can be either 2-oxoglutarate (e.g. in mammalian brain [PMID 13044808]) or pyruvate (e.g. in the plant Arabidopsis thaliana ). Different variants of the second enzyme, succinate semialdehyde dehydrogenase, were shown to possess different cofactor requirement, for either NAD+, NADP+, or NAD(P)+. The action of glutamate decarboxylase, γ-aminobutyrate aminotransferase and succinate semialdehyde dehydrogenase, combined, defines a short pathway known as the "GABA shunt", since it can channel glutamate into the TCA cycle I (prokaryotic), bypassing two steps of that cycle. While there is no evidence for a special role for GABA in bacteria, the capabillity to degrade it exists in many strains. GABA is present in the environment as a product of plant and animal tissue decay, and many bacteria can synthesize GABA as an intermediate in the degradation of putrescine (see putrescine degradation). The first indication for a bacterial pathway for GABA degradation was found in Pseudomonas fluorescens [PMID 13654294, 13654295]. While some organisms, like Pseudomonas fluorescens, can grow on GABA as the sole carbon and nitrogen source, others, such as Bacillus subtilis, can grow on it only as a nitrogen source [PMID 8951816, 12123465]. About This Pathway This variant of the pathway includes a 2-oxoglutarate-dependent 4-aminobutyrate transaminase and an NAD+-dependent dehydrogenase. This combination of enzymes has been documented in bacteria and animals and in some plants. The transaminase found in animals and bacteria utilizes 2-oxoglutarate (e.g. in mammalian brain [PMID 13044808]). While this form of enzyme appears to be a minor form in plants, studies of ripening tomatoes have shown that in this plant 2-oxoglutarate-dependent activity is significantly higher (4200 times) than pyruvate-dependent activity [PMID 18713763]. Regarding the hydrogenase, NAD-specific variant have been studied from many bacteria, fungi, plants and animals [PMID 6995433, 18713763, 3190233].
